Drosophila cell death pathway
Non-autonomous consequences of cell death and other perks of being metazoan. Tin Tin Su. AIMS Genet. 2015;2(1):54-69. PMC4461274, F1

(A) Drosophila cell death pathway. Only the proteins discussed in this review are shown. Pro-apoptotic proteins are in red and anti-apoptotic proteins are in blue. Initiator caspase Dronc cleave to activate effector caspases Drice and Dcp-1. Their activity is kept in check by DIAP1. In response to apoptotic stimuli, Hid and Rpr overcome the effect of DIAP1 to induce apoptosis. p35 does not interfere with caspase cleavage but inhibits their activity. Dronc is refractory to inhibition by p35. (B) Undead cell-induced proliferation (left) and apoptosis (right). Co-expression of p35 with pro-apoptotic proteins generates undead cells that have initiated apoptosis but cannot complete it. These induce non-autonomous proliferation through Wg, Dpp and Spi, and apoptosis through JNK activation. Wg induction by undead cells requires Dronc, JNK and p53 in undead cells. Spi induction by undead cells requires JNK in undead cells. JNK activation to induce non-autonomous apoptosis requires eiger in undead cells. (C) Genuine apoptosis-induced proliferation (left) and survival/apoptotic signaling (right). The proliferative response in the wing disc is mediated by JNK activity in the apoptotic cells that activates Yki in the nearby cells. The proliferative response in the differentiating regions of the eye disc is mediated by Hh. Survival signaling occurs by activation of ban miRNA in the protected cells, which is dependent on effector caspase activity, Tie and Pvf1. Apoptotic cells also induce non-autonomous apoptosis but the molecular basis for this response remains to be understood.

Candidate Drosophila melanogaster genes, from OCR of the figure and alias matching: Dronc, p53, wg, rpr, hid, dpp, Diap1, spi, Drice, Dcp-1, Tie, Pvf1, yki, hh
